malachite green
Electrophorus electricus, Comparative Toxicogenomics Database, MeSH C005095

Malachite green results in decreased activity of protein:
- ACHE (PMID 18571634)
